Decrease, Mis-timed ecdysone receptor-responsive nuclear receptor cascade leads to Inhibition, Chitin synthase 1
Key event relationship 3644, AOP-Wiki
Upstream event: Decrease, Mis-timed ecdysone receptor-responsive nuclear receptor cascade
Downstream event: Inhibition, Chitin synthase 1

Part of:
- Ecdysone receptor antagonism leading to mortality via inhibition of chitin synthase 1 (AOP 606)